FSTL3: pathway-derived functional interactions
Reactome functional interaction network. Organism: Homo sapiens.

- FSTL3 acts on and is acted on by [activation, catalysis, same complex, shared input] FAM20C.
- FSTL3 is acted on by [activation] FAM20A.
- FSTL3 is functionally linked, without direction, to [same complex, shared input] INHBA, INHBB.